Curated chemical-gene interactions, Comparative Toxicogenomics Database
Organism: Mus musculus

The compound results in decreased expression of protein:
- Ctbp2, Ctnnb1 (PMID 28414304)

Compound: 2-keto-4-methylthiobutyric acid (MeSH C014632)
